MNXR112602: R09165

Reaction: NADH + Phenanthrene-4-carboxylate + H(+) + O2 = cis-3,4-Phenanthrenedihydrodiol-4-carboxylate + NAD(+)
Mass and charge balanced.
EC numbers: 1.14.12.-

The same reaction in each source database:
- KEGG R09165: Phenanthrene-4-carboxylate + Oxygen + NADH + H+ <=> cis-3,4-Phenanthrenedihydrodiol-4-carboxylate + NAD+
- ModelSEED rxn16027 (R09165): NADH + O2 + H+ + Phenanthrene-4-carboxylate = NAD + cis-3,4-Phenanthrenedihydrodiol-4-carboxylate
